# Putative phosphotransferase ydiA (ydiA, b1703, UniProt P0A8A4)

Organism: Escherichia coli K-12 MG1655
EC: 2.7.11.33, 2.7.4.28
General function: Involved in ATP binding

## Reactions
ADP + [Pyruvate, water dikinase] => Adenosine monophosphate + [pyruvate, water dikinase] phosphate
[Pyruvate, water dikinase] phosphate + Inorganic phosphate => [pyruvate, water dikinase] + Pyrophosphate

## Metabolites
Adenosine monophosphate; ADP; Inorganic phosphate; Pyrophosphate

## Gene Ontology
Function: adenyl nucleotide binding; adenyl ribonucleotide binding; ATP binding; binding; catalytic activity; nucleoside binding; purine nucleoside binding; transferase activity; transferase activity, transferring phosphorus-containing groups

## References
PMID 9097039, PMID 9278503, PMID 16738553, PMID 1677907, PMID 6167722